ethoxylated bis-phenol A dimethacrylate
Homo sapiens, Comparative Toxicogenomics Database, MeSH C074277

Interactions in context:
- ethoxylated bis-phenol A dimethacrylate promotes the reaction [ESR1 protein binds to ESR1 protein] (PMID 37696476)
